Richards2016 - Genome-scale metabolic reconstruction of Methanococcus maripaludis (iMR539) (BioModels BIOMD0000001099): Mannose Metabolism
Organism: Methanococcus maripaludis
1 reaction and 2 genes.

- D-mannose-6-phosphate <-> D-Mannose1-phosphate in the cytosol. D-Mannose 6-phosphate 1,6-phosphomutase (EC 5.4.2.8), encoded by MMP1372 or MMP1077.